ModelSEED biochemistry: compounds

4-hydroxycarbofuran (cpd46796): formula C12H15NO4, charge 0, mass 237.255; SMILES CNC(=O)Oc1ccc(O)c2c1OC(C)(C)C2; InChIKey LKGRGXFWKWYQDE-UHFFFAOYSA-N; MetaCyc CPD-24211
chavicine (cpd46801): formula C17H19NO3, charge 0, mass 285.342; SMILES O=C(/C=C\C=C/c1ccc2c(c1)OCO2)N1CCCCC1; InChIKey MXXWOMGUGJBKIW-PORYWJCVSA-N; synonyms (2Z,4Z)-5-(1,3-benzodioxol-5-yl)-1-piperidin-1-ylpenta-2,4-dien-1-one; N-(Z,Z)-piperoyl-piperidine; MetaCyc CPD-24797
Paris green (cpd46803): synonyms Schweinfurt green; Vienna green; emerald green; MetaCyc CPD-24333
Wurster's blue (cpd46805): formula C10H16N2, charge 0, mass 164.25; SMILES CN(C)c1ccc(N(C)C)cc1; InChIKey CJAOGUFAAWZWNI-UHFFFAOYSA-N; synonyms N,N,N',N'-tetramethyl-p-phenylenediamine; TMPD; MetaCyc CPD-23205
Bindschedler's green (cpd46807): formula C16H21N3, charge 0, mass 255.362; SMILES CN(C)c1ccc(Nc2ccc(N(C)C)cc2)cc1; InChIKey ZPGZNKGKCSYBGK-UHFFFAOYSA-N; synonyms N'-[4-(dimethylamino)phenyl]-N,N-dimethyl-1,4-benzenediamine; N4-(4-dimethylaminophenyl)-N1,N1-dimethyl-benzene-1,4-diamine; bis[4-(dimethylamino)phenyl]azanium; MetaCyc CPD-23206
triphenylformazan (cpd46809): formula C19H16N4, charge 0, mass 300.362; SMILES c1ccc(/N=N/C(=N\Nc2ccccc2)c2ccccc2)cc1; InChIKey BEIHVSJTPTXQGB-YMGPPEANSA-N; synonyms 1,3,5-triphenylformazan; TCC formazan; tetrazole red formazan; MetaCyc CPD-24560
Scheele's green (cpd46810): synonyms Schloss green; acidic copper arsenite; copper arsenite; MetaCyc CPD-24330
Meldola blue (cpd46811): formula C18H15N2O, charge 1, mass 275.329; SMILES CN(C)c1ccc2nc3c(ccc4ccccc43)[o+]c2c1; InChIKey BZAQMGZYZWMMRU-UHFFFAOYSA-N; synonyms 8-dimethylamino-2,3-benzophenoxazine; MetaCyc CPD-22297
(3R)-N-[(2S)-1-hydroxy-6-[(3R)-3-isocyanobutanamido]hexan-2-yl]-3-isocyanobutanamide (cpd46813): formula C16H26N4O3, charge 0, mass 322.406; SMILES [C-]#[N+][C@H](C)CC(=O)NCCCC[C@@H](CO)NC(=O)C[C@@H](C)[N+]#[C-]; InChIKey OWRVBXRUAASKRV-MCIONIFRSA-N; MetaCyc CPD-24902; reaction: 2 NADPH + an L-lysyl-[L-lysyl-carrier protein] + 2 a (3R)-3-isocyanobutanoyl-[acp] <=> 2 NADP + 2 ACP + (3R)-N-[(2S)-1-hydroxy-6-[(3R)-3-isocyanobutanamido]hexan-2-yl]-3-isocyanobutanamide + a holo-[L-lysyl-carrier protein] (rxn58045)
6-(p-toluidino)-2-naphthalenesulfonate (cpd46816): formula C17H14NO3S, charge -1, mass 312.362; SMILES Cc1ccc(Nc2ccc3cc(S(=O)(=O)[O-])ccc3c2)cc1; InChIKey VTRBOZNMGVDGHY-UHFFFAOYSA-M; synonyms 6,2-TNS; 6-(6-(p-toluidino)-2-naphthalenesulfonic acid; 6-(p-toluidino)-2-naphthalenesulfonic acid; 6-p-toluidinonaphthalene-2-sulphonic acid; MetaCyc CPD-24224
mellein (cpd46821): formula C10H10O3, charge 0, mass 178.187; SMILES CC1Cc2cccc(O)c2C(=O)O1; InChIKey KWILGNNWGSNMPA-UHFFFAOYSA-N; synonyms 3,4-dihydro-8-hydroxy-3-methylisocoumarin; 8-hydroxy-3-methyl-3,4-dihydro-1H-isochromen-1-one; ochracin; MetaCyc CPD-22714
gitaloxigenin (cpd46826): formula C24H34O6, charge 0, mass 418.529; SMILES C[C@]12CC[C@H](O)C[C@H]1CC[C@@H]1[C@@H]2CC[C@]2(C)[C@@H](C3=CC(=O)OC3)[C@@H](OC=O)C[C@]12O; InChIKey WPPUBSWJDJKYDK-QDLCSJEJSA-N; MetaCyc CPD-22583
oleandrigenin (cpd46828): formula C25H36O6, charge 0, mass 432.556; SMILES CC(=O)O[C@H]1C[C@]2(O)[C@@H]3CC[C@@H]4C[C@@H](O)CC[C@]4(C)[C@H]3CC[C@]2(C)[C@H]1C1=CC(=O)OC1; InChIKey IWCNCUVTGOMGKG-YOVVEKLRSA-N; synonyms 16-O-acetylgitoxigenin; 16-acetylgitoxigenin; oleandrisenin; MetaCyc CPD-22585; reaction: Acetyl-CoA + gitoxigenin <=> CoA + oleandrigenin (rxn60181)
digoxigenin (cpd46829): formula C23H34O5, charge 0, mass 390.519; SMILES C[C@]12CC[C@H](O)C[C@H]1CC[C@@H]1[C@@H]2C[C@@H](O)[C@]2(C)[C@@H](C3=CC(=O)OC3)CC[C@]12O; InChIKey SHIBSTMRCDJXLN-KCZCNTNESA-N; MetaCyc CPD-22579
diginatigenin (cpd46832): formula C23H34O6, charge 0, mass 406.518; SMILES C[C@]12CC[C@H](O)C[C@H]1CC[C@@H]1[C@@H]2C[C@@H](O)[C@]2(C)[C@@H](C3=CC(=O)OC3)[C@@H](O)C[C@]12O; InChIKey DICIZKAHXOVVHI-BOYBCVSISA-N; MetaCyc CPD-22581
cardenolide (cpd46833): formula C23H34O2, charge 0, mass 342.52; SMILES C[C@]12CC[C@H]3[C@@H](CCC4CCCC[C@@]43C)[C@H]1CC[C@@H]2C1=CC(=O)OC1; InChIKey JIUWTCXNUNHEGP-GJHPUSIBSA-N; synonyms card-20(22)-enolide; MetaCyc CPD-22574
androstane (cpd46835): formula C19H32, charge 0, mass 260.462; SMILES C[C@@]12CCC[C@H]1[C@@H]1CCC3CCCC[C@]3(C)[C@H]1CC2; InChIKey QZLYKIGBANMMBK-FZFXZXLVSA-N; MetaCyc CPD-25276
succinoglycan (cpd46836): formula C227H351O145P2R, charge -8; SMILES *C.C/C=C(/C)CC/C=C(/C)CC/C=C(/C)CC/C=C(/C)CC/C=C(/C)CC/C=C(/C)CC/C=C(/C)CC/C=C(/C)CC/C=C(\C)CC/C=C(\C)CC/C=C(\C)COP(=O)([O-])OP(=O)([O-])O[C@H]1O[C@H](CO)[C@H](O)[C@H](O[C@@H]2O[C@H](CO)[C@@H](O[C@@H]3O[C@H](COC(C)=O)[C@@H](O[C@@H]4O[C@H](CO[C@@H]5O[C@H](CO[C@@H]6O[C@H](CO)[C@@H](O)[C@H](O[C@@H]7O[C@H](COC(=O)CCC(=O)[O-])[C@@H](O)[C@H](O[C@@H]8O[C@@H]9CO[C@@](C)(C(=O)[O-])O[C@H]9[C@H](O)[C@H]8O)[C@H]7O)[C@H]6O)[C@@H](O)[C@H](O)[C@H]5O)[C@@H](O[C@@H]5O[C@H](CO)[C@H](O)[C@H](O[C@@H]6O[C@H](CO)[C@@H](O[C@@H]7O[C@H](COC(C)=O)[C@@H](O[C@@H]8O[C@H](CO[C@@H]9O[C@H](CO[C@@H]%10O[C@H](CO)[C@@H](O)[C@H](O[C@@H]%11O[C@H](COC(=O)CCC(=O)[O-])[C@@H](O)[C@H](O[C@@H]%12O[C@@H]%13CO[C@@](C)(C(=O)[O-])O[C@H]%13[C@H](O)[C@H]%12O)[C@H]%11O)[C@H]%10O)[C@@H](O)[C@H](O)[C@H]9O)[C@@H](O[C@@H]9O[C@H](CO)[C@H](O)[C@H](O[C@@H]%10O[C@H](CO)[C@@H](O[C@@H]%11O[C@H](COC(C)=O)[C@@H](O[C@@H]%12O[C@H](CO[C@@H]%13O[C@H](CO[C@@H]%14O[C@H](CO)[C@@H](O)[C@H](O[C@@H]%15O[C@H](COC(=O)CCC(=O)[O-])[C@@H](O)[C@H](O[C@@H]%16O[C@@H]%17CO[C@@](C)(C(=O)[O-])O[C@H]%17[C@H](O)[C@H]%16O)[C@H]%15O)[C@H]%14O)[C@@H](O)[C@H](O)[C@H]%13O)[C@@H](O)[C@H](O)[C@H]%12O)[C@H](O)[C@H]%11O)[C@H](O)[C@H]%10O)[C@H]9O)[C@H](O)[C@H]8O)[C@H](O)[C@H]7O)[C@H](O)[C@H]6O)[C@H]5O)[C@H](O)[C@H]4O)[C@H](O)[C@H]3O)[C@H](O)[C@H]2O)[C@H]1O; synonyms 4,6-pyruvoyl-beta-D-Glc-(1->3)-6-O-succinoyl-beta-D-Glc-(1->3)-beta-D-Glc-(1->6)-beta-D-Glc-(1->6)-beta-D-Glc-(1->4)-6-O-acetyl-beta-D-Glc-(1->4)-beta-D-Glc-(1->3)-alpha-D-Galactose; 4,6-pyruvoyl-beta-D-glucosyl-(1->3)-6-O-succinoyl-beta-D-glucosyl-(1->3)-beta-D-glucosyl-(1->6)-beta-D-glucosyl-(1->6)-beta-D-glucosyl-(1->4)-6-O-acetyl-beta-D-glucosyl-(1->4)-beta-D-glucosyl-(1->3)-alpha-D-galactose; pyruvylglucosyl-succinylglucosyl-(glucosyl)3-acetylglucosyl-glucosyl-galactose; MetaCyc CPD-23316; reaction: 2 4,6-pyruvoyl-beta-D-Glc-(1->3)-6-O-succinoyl-beta-D-Glc-(1->3)-beta-D-Glc-(1->6)-beta-D-Glc-(1->6)-beta-D-Glc-(1->4)-6-O-acetyl-beta-D-Glc-(1->4)-beta-D-Glc-(1->3)-alpha-D-Gal-PP-Und <=> H+ + Bactoprenyl diphosphate + succinoglycan (rxn57769)
succinoglycan dimer (cpd46837): formula C169H262O99P2, charge -6, mass 3939.817; SMILES C/C=C(/C)CC/C=C(/C)CC/C=C(/C)CC/C=C(/C)CC/C=C(/C)CC/C=C(/C)CC/C=C(/C)CC/C=C(/C)CC/C=C(\C)CC/C=C(\C)CC/C=C(\C)COP(=O)([O-])OP(=O)([O-])O[C@H]1O[C@H](CO)[C@H](O)[C@H](O[C@@H]2O[C@H](CO)[C@@H](O[C@@H]3O[C@H](COC(C)=O)[C@@H](O[C@@H]4O[C@H](CO[C@@H]5O[C@H](CO[C@@H]6O[C@H](CO)[C@@H](O)[C@H](O[C@@H]7O[C@H](COC(=O)CCC(=O)[O-])[C@@H](O)[C@H](O[C@@H]8O[C@@H]9CO[C@@](C)(C(=O)[O-])O[C@H]9[C@H](O)[C@H]8O)[C@H]7O)[C@H]6O)[C@@H](O)[C@H](O)[C@H]5O)[C@@H](O[C@@H]5O[C@H](CO)[C@H](O)[C@H](O[C@@H]6O[C@H](CO)[C@@H](O[C@@H]7O[C@H](COC(C)=O)[C@@H](O[C@@H]8O[C@H](CO[C@@H]9O[C@H](CO[C@@H]%10O[C@H](CO)[C@@H](O)[C@H](O[C@@H]%11O[C@H](COC(=O)CCC(=O)[O-])[C@@H](O)[C@H](O[C@@H]%12O[C@@H]%13CO[C@@](C)(C(=O)[O-])O[C@H]%13[C@H](O)[C@H]%12O)[C@H]%11O)[C@H]%10O)[C@@H](O)[C@H](O)[C@H]9O)[C@@H](O)[C@H](O)[C@H]8O)[C@H](O)[C@H]7O)[C@H](O)[C@H]6O)[C@H]5O)[C@H](O)[C@H]4O)[C@H](O)[C@H]3O)[C@H](O)[C@H]2O)[C@H]1O; InChIKey LNLAHTYYKFYZIR-ZKEJOYOQSA-H; MetaCyc CPD-24452; reaction: 2 4,6-pyruvoyl-beta-D-Glc-(1->3)-6-O-succinoyl-beta-D-Glc-(1->3)-beta-D-Glc-(1->6)-beta-D-Glc-(1->6)-beta-D-Glc-(1->4)-6-O-acetyl-beta-D-Glc-(1->4)-beta-D-Glc-(1->3)-alpha-D-Gal-PP-Und <=> H+ + Bactoprenyl diphosphate + succinoglycan dimer (rxn59616)
nitrosoguanidine (cpd46838): formula CH5N4O, charge 1, mass 88.069; SMILES NC(=[NH2+])NN=O; InChIKey WTLKTXIHIHFSGU-UHFFFAOYSA-O; MetaCyc CPD-22492
27-deoxy-17alpha-hydroxy-withaferin A (cpd46839): formula C28H38O6, charge 0, mass 470.605; SMILES CC1=C(C)C(=O)O[C@@H]([C@@H](C)[C@@]2(O)CC[C@H]3[C@@H]4C[C@H]5O[C@]56[C@@H](O)C=CC(=O)[C@]6(C)[C@H]4CC[C@@]32C)C1; InChIKey FBVUDUMNPFUQRB-PCLPIYRRSA-N; synonyms 4beta,17alpha-dihydroxy-1-oxo-5beta,6beta-epoxywitha-2,24-dienolide; MetaCyc CPD-24476
"microcionasterol" (cpd46842): synonyms microcionasterol; MetaCyc CPD-25306
pregn-4-en-3-one-22-oate (cpd46844): formula C22H31O4, charge -1, mass 359.484; SMILES C[C@H](C(=O)[O-])[C@H]1CC[C@H]2[C@@H]3CC=C4CC(=O)CC[C@]4(C)[C@H]3C[C@H](O)[C@]12C; InChIKey GPKHWOQNTHFTMR-CAGQNJOQSA-M; MetaCyc CPD-23371
marcfortine B (cpd46845): formula C27H33N3O4, charge 0, mass 463.575; SMILES CC1(C)C=COc2c(ccc3c2NC(=O)[C@@]32C[C@@]34CN5CCCC[C@]5(C[C@H]3C2(C)C)C(=O)N4)O1; InChIKey SGIZPBSMKAKPSO-QKHVDVHYSA-N; MetaCyc CPD-25429
marcfortine C (cpd46847): formula C27H33N3O3, charge 0, mass 447.576; SMILES CC1(C)C=Cc2c(ccc3c2NC(=O)[C@@]32C[C@@]34CN5CCCC[C@]5(C[C@H]3C2(C)C)C(=O)N4)O1; InChIKey MEDWEEBWLKOHES-DWJNZRAMSA-N; MetaCyc CPD-25436
marcfortine A (cpd46849): formula C28H35N3O4, charge 0, mass 477.602; SMILES CN1C(=O)[C@@]23CCCCN2C[C@@]12C[C@@]1(C(=O)Nc4c1ccc1c4OC=CC(C)(C)O1)C(C)(C)C2C3; InChIKey KYKUTNUWXQVSSU-JRSJUERASA-N; MetaCyc CPD-25428
spiroiminodihydantoin (cpd46851): formula C5H5N5O3, charge 0, mass 183.126; SMILES NC1=NC(=O)C2(NC(=O)NC2=O)N1; InChIKey HJWQNCPSKFANJK-UHFFFAOYSA-N; synonyms 7-amino-1,3,6,8-tetraazaspiro[4.4]non-6-ene-2,4,9-trione; MetaCyc CPD-22918
5-methylphenazine (cpd46852): formula C13H11N2, charge 1, mass 195.243; SMILES C[n+]1c2ccccc2nc2ccccc21; InChIKey KBZALDXXIMXRBJ-UHFFFAOYSA-N; synonyms 5-methylphenazinium; MetaCyc CPD-21841
guanidinohydantoin (cpd46853): formula C4H8N5O2, charge 1, mass 157.132; SMILES NC(=[NH2+])Nc1[nH]c(=O)[nH]c1O; InChIKey VCPGEVLBIMVCGF-UHFFFAOYSA-O; synonyms 5-guanidinohydantoin; MetaCyc CPD-22919
phthalazine (cpd46854): formula C8H6N2, charge 0, mass 130.149; SMILES c1ccc2cnncc2c1; InChIKey LFSXCDWNBUNEEM-UHFFFAOYSA-N; synonyms 2,3-benzodiazine; 2,3-diazanaphthalene; MetaCyc CPD-22294
methanediimine (cpd46855): formula CH2N2, charge 0, mass 42.04; SMILES N=C=N; InChIKey VPKDCDLSJZCGKE-UHFFFAOYSA-N; synonyms carbodiimide; MetaCyc CPD-21779
RCTR3 (cpd46856): formula C25H36NO6S, charge -1, mass 478.622; SMILES CC/C=C\C[C@H](O)/C=C/C=C\C=C\C=C\[C@@H](SC[C@H]([NH3+])C(=O)[O-])[C@@H](O)C/C=C\CCC(=O)[O-]; InChIKey XNFVDGDQGGSJGD-MSOKZUNSSA-M; synonyms (4Z,7S,8R,9E,11E,13Z,15E,17S,19Z)-8-cysteinyl-7,17-dihydroxy-docosahex-4,9,11,13,15,19-enoate; resolvin-conjugate in tissue regeneration 3; MetaCyc CPD-25495; reaction: H2O + RCTR2 <=> Glycine + RCTR3 (rxn59398)
PCTR3 (cpd46858): formula C25H36NO5S, charge -1, mass 462.623; SMILES CC/C=C\C[C@H](O)[C@@H](/C=C/C=C/C=C\C/C=C\C/C=C\CCC(=O)[O-])SC[C@H]([NH3+])C(=O)[O-]; InChIKey GFHRZNBJDWPKHL-FIIKIIMFSA-M; synonyms (4Z,7Z,10Z,12E,14Z,16R,17S,19Z)-16-cysteinyl-17-hydroxy-docosahex-4,7,10,12,14,19-enoate; protectin-conjugate in tissue regeneration 3; MetaCyc CPD-25490; reaction: H2O + PCTR2 <=> Glycine + PCTR3 (rxn59594)
[disulfanidyl(sulfanylidene)-lambda5-arsanyl]sulfanide (cpd46860): formula AsS4, charge -3, mass 203.162; SMILES S=[As]([S-])([S-])[S-]; InChIKey NUBWWXSSATXWGC-UHFFFAOYSA-K; MetaCyc CPD-24400; reaction: H2S + [hydroxy(sulfanidyl)sulfanylidene-lambda5-arsanyl]sulfanide => H2O + [disulfanidyl(sulfanylidene)-lambda5-arsanyl]sulfanide (rxn60542)
(S)-alpha-fluoromethyl-L-tyrosine (cpd46861): formula C10H12FNO3, charge 0, mass 213.208; SMILES [NH3+]C(CF)(Cc1ccc(O)cc1)C(=O)[O-]; InChIKey ACIQAJKTARSFHQ-SNVBAGLBSA-N; MetaCyc CPD-22701
3-(1,2,4-triazol-1-yl)-L-alanine (cpd46862): formula C5H8N4O2, charge 0, mass 156.144; SMILES [NH3+][C@@H](Cn1cncn1)C(=O)[O-]; InChIKey XVWFTOJHOHJIMQ-BYPYZUCNSA-N; synonyms beta-(1,2,4-triazol-3-yl)-L-alanine; MetaCyc CPD-21992
arsinite (cpd46866): formula H3AsO, charge 0, mass 92.937; SMILES O[AsH2]; InChIKey YCIGZDYVFLDJHX-UHFFFAOYSA-N; synonyms dihydridohydroxidoarsenic; MetaCyc CPD-24321; reaction: arsinous acid <=> arsinite (rxn60410)